[2Fe-2S] iron-sulfur cluster biosynthesis

10 reactions in ModelSEED biochemistry, ordered through shared intermediates.

1. unnamed reaction (rxn43026): S-CD-S-SP-Complex <=> CD-2S-SP-Complex
2. unnamed reaction (rxn46360): 2 Fe+3 + CD-2S-SP-Complex <=> CD-SP-2Fe2S-Complex
3. unnamed reaction (rxn42960): FeS-Cluster-Co-Chaperones + CD-SP-2Fe2S-Complex <=> L-Cysteine-Desulfurases + Co-chaperone-SP-2Fe2S-Complex
4. IscS (rxn26037): L-Cysteine + L-Cysteine-Desulfurases <=> L-Alanine + H+ + Persulfurated-L-cysteine-desulfurases. EC 2.8.1.7
5. unnamed reaction (rxn47132): Persulfurated-L-cysteine-desulfurases + D-form-FeS-Cluster-Scaffold-Proteins <=> S-CD-Apo-SP-Complex
6. unnamed reaction (rxn47413): S-CD-Apo-SP-Complex <=> CD-S-SP-Complex
7. unnamed reaction (rxn46250): L-Cysteine + CD-S-SP-Complex <=> L-Alanine
8. unnamed reaction (rxn44060): Apo-FeS-cluster-proteins + Chap-ATP-Co-chaperone-SP-2Fe2S-Complex <=> Phosphate + 2Fe-2S-proteins + FeS-Cluster-Co-Chaperones + Chap-ADP-apo-SP-Complex
9. unnamed reaction (rxn43237): ATP + Chap-ADP-apo-SP-Complex <=> ADP + D-form-FeS-Cluster-Scaffold-Proteins. EC 3.6.4.-
10. unnamed reaction (rxn41530): Co-chaperone-SP-2Fe2S-Complex + FeS-Cluster-Chaperones-ATP <=> (nothing)

Classes: Cofactor, Prosthetic Group, Electron Carrier, and Vitamin Biosynthesis